Automatic matches of the figure's words to Homo sapiens gene names (unchecked): CTNNB1, APC, CCND1, MT-CO2, MMP7
Automatic matches of the figure's words to Mus musculus gene names (unchecked): Ctnnb1, Apc, Ccnd1, Myc, mt-Co2, Mmp7

Caption: Aberrant Wnt/β-catenin signalling with mutated CTNNB1. T41A and S45F represent the two most common substitution mutations harboured by sporadic desmoid-type fibromatosis. These amino acid substitutions prevent β-catenin’s phosphorylation by GSK3 and CK1. Consequently, the mutated β-catenin is not marked for degradation, allowing it to accumulate and translocate into the nucleus where it promotes the unregulated transcription of specific target genes. The resultant protein products drive tumourigenesis by enhancing proliferation, angiogenesis and invasiveness [, ]. Created with BioRender.com. COX2 cyclooxygenase-2, MMP matrix metalloproteinase, S45F serine to phenylalanine substitution in codon 45, T41A threonine to alanine substitution in codon 41, VEGF vascular endothelial growth factor, WISP1 Wnt inducible signalling pathway protein 1
Paper: Molecular Pathogenesis of Sporadic Desmoid Tumours and Its Implications for Novel Therapies: A Systematised Narrative Review. Thomas D. McLean, et al. Target Oncol. 2022;17(3):223-252. PMC9217905, F6
Pathway figure: Molecular Pathogenesis of Sporadic Desmoid Tumours and Its Implications for Novel Therapies: A Systematised Narrative Review
